Candidate Homo sapiens genes, from OCR of the figure and alias matching: TLR4, TLR3, MYD88, IRAK1, IRAK4, TRAF6

Caption: The NF-κB signaling pathway is activated by TLR3/TLR4.
Paper: Yi-Qi-Ping-Chuan-Fang Reduces TSLP Elevation Caused by LPS + Poly(I:C) via Inhibiting TLR4/MYD88/NF-κB Signaling Pathway. Minye Qu, et al. Evid Based Complement Alternat Med. 2017;2017:3209407. PMC5700476, F7
Pathway figure: NFKB signaling pathway is activated by TLR3/TLR4
